Reciprocal regulation of glutathione S-transferase spliceforms and the Drosophila c-Jun N-terminal kinase pathway components
Reciprocal regulation of glutathione S-transferase spliceforms and the Drosophila c-Jun N-terminal kinase pathway components. Rungrutai Udomsinprasert, et al. Biochem J. 2004 Nov 1;383(Pt 3):483-490. PMC1133741, F5

The different isoforms of GSTs possess different JNK effector properties. GSTI refers to a JNK inhibitor and GSTA represents a JNK activator. The JNK regulation occurs on stress. Left panel: under normal conditions, GSTI inhibits JNK and maintains JNK at basal level activity []. Right panel: once stress occurs, a mechanism to dissociate GSTI from JNK comes into effect. GSTA may now associate with JNK or an upstream activating kinase and increase or modulate the kinase cascade response.

Candidate Homo sapiens genes, from OCR of the figure and alias matching: EPHB6, DNLZ, ATP8A2, MAPK8, MAPK9, MAPK10, JUN, JUNB, JUND, SLCO6A1, GSTK1, GSTA1, GSTA2, GSTA3, GSTA4, GSTA5, GSTM1, GSTM2, GSTM3, GSTM4, GSTM5, GSTO1, GSTO2, GSTP1, GSTT1, GSTT2, GSTZ1, GSTT2B
